Enzyme: coenzyme A diphosphatase
EC 3.6.1.77
Class: Hydrolases > Acting on acid anhydrides > In phosphorus-containing anhydrides
Systematic name: coenzyme A 4'-phosphopantetheine phosphohydrolase
Also called: CoA pyrophosphatase; coenzyme A pyrophosphatase; CoA diphosphohydrolase; Nudt19; Nudt7; thnR (gene name)

Reaction:
  coenzyme A + H2O = adenosine 3',5'-bisphosphate + 4'-phosphopantetheine

Reactions in KEGG:
  CoA + H2O <=> Pantetheine 4'-phosphate + Adenosine 3',5'-bisphosphate (R10747)

Substrates:
  coenzyme A; H2O

Products:
  adenosine 3',5'-bisphosphate; 4'-phosphopantetheine

Pathways:
  Carbapenem biosynthesis (map00332)
  Biosynthesis of secondary metabolites (map01110)

Comment:
  The enzyme belongs to the Nudix hydrolase family. It has been reported from bacteria, yeast, and mammals. Activity is higher with oxidized disulfide CoA than with reduced CoA.

Orthologs:
  2-hydroxy-dATP diphosphatase / coenzyme A diphosphatase (PCD1, K27537): budding yeast PCD1
  acyl-coenzyme A diphosphatase NUDT19, mitochondrial (NUDT19, K13355): human NUDT19
  coenzyme A diphosphatase (thnR, K18568)
  peroxisomal coenzyme A diphosphatase NUDT7 (NUDT7, K17879): human NUDT7

History:
  EC 3.6.1.77 created 2024

References:
  Xu W et al. The Nudix hydrolases of Deinococcus radiodurans. Mol Microbiol 39:286-90 (2001) PMID:11136450
  Gasmi L and McLennan AG. The mouse Nudt7 gene encodes a peroxisomal nudix hydrolase specific for coenzyme A and its derivatives. Biochem J 357:33-8 (2001) PMID:11415433
  Kang LW et al. Structure of a coenzyme A pyrophosphatase from Deinococcus radiodurans: a member of the Nudix family. J Bacteriol 185:4110-8 (2003) PMID:12837785
  Freeman MF et al. Four enzymes define the incorporation of coenzyme A in thienamycin biosynthesis. Proc Natl Acad Sci U S A 105:11128-33 (2008) PMID:18678912
  Shumar SA et al. Nudt19 is a renal CoA diphosphohydrolase with biochemical and regulatory properties that are distinct from the hepatic Nudt7 isoform. J Biol Chem 293:4134-4148 (2018) PMID:29378847
